Transport systems of one family in the Transporter Classification Database (Viral Fusion Pores).

Influenza C virus hemagglutinin-fusion pore-forming protein of 655 aas and 4 TMSS, one N-terminal and three C-terminal but separated by about 100 residues. Pore formation is blocked by human interferon-induced transmembrane proteins such as IFM3 (Q01628) (Desai et al. 2014). The only spike of influenza C virus, the hemagglutinin-esterase-fusion glycoprotein (HEF) combines receptor binding, receptor hydrolysis and membrane fusion activities in a single protein. Like other hemagglutinating glycoproteins of influenza viruses, HEF is S-acylated, but only with stearic acid at a single cysteine located at the cytosol-facing end of the transmembrane region. S-acylation is essential for replication of influenza viruses A, B and C by affecting budding and/or membrane fusion (Wang et al. 2016).
Example: Hemagglutinin-esterase-fusion glycoprotein of Influenza Virus [Viruses]
Substrates: molecule
Protein: HE (P07975) - Hemagglutinin-esterase-fusion glycoprotein - Influenza C virus (strain C/Johannesburg/1/1966) - 3 TMS - Virion membrane / Single-pass type I membrane protein
Structures: 1FLC

Hemagglutinin-esterase protein of 423 aas and 2 TM
Example: Heagglutinin-esterase of Equine coronavirus
Protein: BAS18865.1 - hemagglutinin-esterase protein - Equine coronavirus - 2 TMS

Fusion protein of 594 aas and 2 TMSs, N- and C-terminal.
Example: Fusion protein of Wenling hoplichthys paramyxovirus
Protein: AVM87398.1 - fusion protein - Wenling hoplichthys paramyxovirus - 1 TMS

This is The Influenza Virus Hemagglutinin/Fusion Pore-forming Protein (Influenza-H/FPP) Family (TC 1.G.14).